Transcription factor: SRCAP (Snf2 related CREBBP activator protein)
Species: Homo sapiens
Database: OmniPath curated transcription factor targets

Targets, with the resources that list them (2):
- KLK3 (kallikrein related peptidase 3): CollecTRI, DoRothEA, SIGNOR, TRRUST; PMID 20432434
- PCK2 (phosphoenolpyruvate carboxykinase 2, mitochondrial): CollecTRI, DoRothEA, TRRUST; PMID 11522779
